Caption: Pulmonary vasoconstriction is orchestrated. Neural, hormonal, and humoral mediators, as well as tissue hypoxia, constrict the lung vasculature in utero and maintain a high level of fetal pulmonary vascular resistance. Many of these agonists work through a Gq-coupled receptor pathway to activate a number of intracellular signaling systems that lead to pulmonary vascular smooth muscle cell contraction. These pathways are detailed in the text and ultimately cause simultaneous activation of myosin light-chain kinase (MLCK) and inhibition of myosin light-chain phosphatase (MLCP). The mechanisms associated with hypoxia-induced pulmonary vasoconstriction are controversial but overlap those of the other mediators. Adult animal studies illustrate that the hypoxia-induced pulmonary vasoconstriction response includes a combination of activation of L-type Ca2+ channels (CaL), ryanodine receptors (RyRs), Rho-kinase, nonselective cation channels, and inhibition of K+ channels. A dashed green arrow indicates an activation pathway; a dashed red line with a bar indicates an inhibition pathway; a dashed blue arrow indicates movement of calcium. CaM/CAMKII: calmodulin and Ca2+/calmodulin-dependent protein kinase II; ClCa: calcium-activated chloride channel; CPI-17: C-kinase potentiated protein phosphatase-1 inhibitor; DAG: diacylglycerol; Em: membrane potential; ET-1: endothelin-1; Gq: q alpha subunit of G protein–coupled receptor; InsP3/InsP3R: inositol 1,4,5 triphosphate and associated receptor; Kv: voltage-dependent potassium channel; MLC20/MLC20-P: 20-kDa myosin light chain and phosphorylated moiety; NE: norepinephrine; NSCC: nonselective cation channel; PAF: platelet-activating factor; PGF2α: prostaglandin F2α; PKC: protein kinase C; PLC: phospholipase C; PP1c: protein phosphatase-1c; RhoA/ROCK: Ras homolog gene family, member A, and associated kinase; SERCA: sarco/endoplasmic reticulum Ca2+-ATPase; 5-HT: serotonin.
Paper: Prenatal programming of pulmonary hypertension induced by chronic hypoxia or ductal ligation in sheep. Demosthenes G. Papamatheakis, et al. Pulm Circ. 2013 Dec;3(4):757-780. PMC4070839, Figure 1
Pathway figure: Pulmonary vasoconstriction is orchestrated
